Relations of Homo sapiens NPHS2 in NCI Pathway Interaction Database, through Pathway Commons
These relations were computed from reaction records, so a cited paper may support only one of the underlying steps.

NPHS2 catalyses a step that follows the step catalysed by PIP5K1A [PMID 1708307, 8125934, 8316840, 8632828, 8903320, 9115251 and 15 more]; PIP5K1B [PMID 1708307, 8125934, 8316840, 8632828, 8903320, 9115251 and 20 more]; PIP5K1C [PMID 1708307, 8125934, 8316840, 8632828, 8903320, 9115251 and 20 more].